fangchinoline
Type: natural product

Targets:
- CYP3A4 (inhibitor, inhibition; pIC50 5.7; rat)
- CYP3A4 [CYP3A4] (inhibitor, inhibition; pIC50 4.9; human)